# ESR2
Organism: Homo sapiens
Identifier: Q92731
Protein name: Estrogen receptor beta

Regulation collected from pathway and interaction resources:
- ESR1 (Estrogen receptor) activates ESR2 [HINT, HPRD, Lit-BM-17, SIGNOR, SignaLink3, Wang; PMID 10706629, 12630920, 19022902, 9473491, 19746436, 21182203, 10022879, 23331499]
- CALM1 (Calmodulin-1) acts on ESR2 [ACSN, HPRD, SPIKE; PMID 15657064, 16396959, 16998587, 22275375, 11981030, 16189514]
- CALM2 (Calmodulin-2) acts on ESR2 [ACSN, HPRD, SPIKE; PMID 15657064, 16396959, 16998587, 22275375, 11981030, 16189514]
- CALM3 (Calmodulin-3) acts on ESR2 [ACSN, HPRD, SPIKE; PMID 15657064, 16396959, 16998587, 22275375, 11981030, 16189514]
- NR0B2 (Nuclear receptor subfamily 0 group B member 2) activates ESR2 [HPRD, SPIKE, SignaLink3; PMID 10648597, 9773978, 16189514, 23331499]
- SRC (Proto-oncogene tyrosine-protein kinase Src) acts on ESR2 [HINT, HPRD, Lit-BM-17, PhosphoPoint; PMID 11013076, 12630920, 12095943, 11032808]
- TRIM24 (Transcription intermediary factor 1-alpha) acts on ESR2 [HPRD, Lit-BM-17, PhosphoPoint; PMID 10598587, 11500849, 21182203]
- ABL1 (Tyrosine-protein kinase ABL1) acts on ESR2 [PhosphoSite, iPTMnet; PMID 24960160, 27323858]
- MKNK2 (MAP kinase-interacting serine/threonine-protein kinase 2) acts on ESR2 [HPRD, PhosphoPoint, SPIKE; PMID 11013076, 16189514]
- NR0B1 (Nuclear receptor subfamily 0 group B member 1) activates ESR2 [HPRD, SignaLink3; PMID 11053406, 23331499]
- NR2C2 (Nuclear receptor subfamily 2 group C member 2) activates ESR2 [SignaLink3; PMID 11844790, 23331499]
- RARA (Retinoic acid receptor alpha) activates ESR2 [SignaLink3; PMID 23331499, 9841885]
- AKT1 (RAC-alpha serine/threonine-protein kinase) activates ESR2 [HPRD, KEGG-MEDICUS, PhosphoPoint; PMID 15001646]
- LCK (Tyrosine-protein kinase Lck) acts on ESR2 [HPRD, PhosphoPoint; PMID 12415108]
- MAPK11 (Mitogen-activated protein kinase 11) acts on ESR2 [HPRD, PhosphoPoint; PMID 11579095]
- MYC (Myc proto-oncogene protein) inhibits ESR2 [SPIKE; PMID 17093053]
- NCOR2 (Nuclear receptor corepressor 2) inhibits ESR2 [Cui2007, HPRD, Wang; PMID 12904255]
- RPS6KA1 (Ribosomal protein S6 kinase alpha-1) acts on ESR2 [PhosphoNetworks, PhosphoPoint, PhosphoSite, phosphoELM; PMID 9528769]
- Signalling regulators without a cited paper, each activates ESR2: AKT2, AKT3, MAPK3 [KEGG-MEDICUS]; HIF1A [Wang]; MAPK1 [KEGG-MEDICUS, iPTMnet]
- Signalling regulators without a cited paper, each acts on ESR2: CYP19A1, HSD17B1 [CellChatDB, CellPhoneDB]
- STAT3 (Signal transducer and activator of transcription 3) induces transcription of ESR2 [ExTRI, KEGG, NTNU.Curated, Pavlidis2021, TRRUST, DoRothEA confidence A; PMID 21546410, 23295773]
- MYC (Myc proto-oncogene protein) regulates transcription of ESR2 [HTRIdb; PMID 18414489]
- NR0B2 (Nuclear receptor subfamily 0 group B member 2) represses transcription of ESR2 [SIGNOR; PMID 10648597]
- PGR (Progesterone receptor) induces transcription of ESR2 [ExTRI, NTNU.Curated; PMID 11014241]
- STAT5B (Signal transducer and activator of transcription 5B) induces transcription of ESR2 [KEGG, RegNetwork, TRED, TRRUST, DoRothEA confidence A; PMID 11731618]
- Transcription factors without a cited paper, each regulates transcription of ESR2: STAT1 [KEGG, PAZAR, DoRothEA confidence A]; STAT5A [KEGG, RegNetwork, TRED, DoRothEA confidence A]
- hsa-miR-30a-5p targets the mRNA of ESR2 [miRTarBase; PMID 24525454]
- Small molecules without a cited paper, each acts on ESR2: 104741, 11354606, 148124, 208908, 23725625, 25227436, 2733526, 3005573, 44631912, 448537, 46220502, 5311128, 5330286, 56649450, 60198, 60750, 6442177, 6445540, 9915743 [CancerDrugsDB]
- Phosphorylation at Tyr36 by ABL1 [PhosphoSite]
- Phosphorylation at Ser165 by RPS6KA1 [KEA, phosphoELM; PMID 9528769]
- Binding partners, no direction known: DDX5 [SPIKE; PMID 11250900]; DDX54 [HPRD, SPIKE; PMID 12466272]; DNTTIP2 [HPRD, SPIKE; PMID 15047147]; ESR2 [HINT, HPRD, IntAct; PMID 11953755, 15456246, 15548008, 15576033, 15876535, 15943471, 16782818, 17034120, 17188490, 17614275, 17662603, 17804226, 19022902, 20922740, 21381753, 21612236, 21885279, 21951318, 23437920, 28615710, 35810932, 12456792, 15231873]; MAD2L1 [HPRD, SPIKE; PMID 10706629, 16189514]; MED1 [HINT, HPRD, Lit-BM-17, SPIKE; PMID 10770935, 11500849, 11867769, 21182203]; MED17 [HINT, SPIKE; PMID 11867769]; NCOA1 [BioGRID, HINT, HPRD, Lit-BM-17, MPPI, SPIKE; PMID 10809226, 10731636, 11014206, 11500849, 12554772, 15456246, 15548008, 15876535, 15943471, 17188490, 20922740, 21381753, 35810932, 14715875, 15604093]; NCOA2 [HINT, Lit-BM-17; PMID 11014206, 11500849, 12554772, 12630920, 21612236]; NCOA3 [HINT, HPRD, Lit-BM-17; PMID 10681591, 11389589, 11500849, 12554772, 9765300, 17158759, 21182203]; NCOA6 [HINT, HPRD, Lit-BM-17; PMID 11158331, 11773444, 15604093]; NRIP1 [HINT, HPRD, Lit-BM-17; PMID 11500849, 15604093, 21182203]; PELP1 [HPRD, SPIKE; PMID 12415108]; PIAS1 [DIP, HPRD; PMID 11117529]; PIAS3 [DIP, HPRD; PMID 11117529]; PLSCR1 [HINT, IntAct; PMID 25910212, 24722188, 25416956]; PPP5C [Lit-BM-17, SPIKE; PMID 14764652]; PRMT2 [HPRD, SPIKE; PMID 12039952, 17145710]; RBFOX2 [HPRD, SPIKE; PMID 11875103]; RBM39 [HPRD, Lit-BM-17, SPIKE; PMID 11704680]; REXO4 [HPRD, SPIKE; PMID 10908561, 16189514]; SMARCE1 [HPRD, SPIKE; PMID 12145209]; SP1 [HPRD, MPPI; PMID 10681512]; STAT5A [HPRD, SPIKE; PMID 11682624, 16189514]; TXNRD1 [ELM, LMPID; PMID 15199063]; UBE3A [BioGRID, SPIKE; PMID 17962381, 25408199]; ZBTB17 [DIP, HPRD; PMID 11117529]

Intercellular roles and location: intracellular, receptor
SIGNOR pathways: Oxytocin signaling
NetPath pathways: Androgen receptor (AR)
SignaLink pathways: Nuclear hormone receptor